Type: synthetic organic

Targets:
- phosphatidylinositol-4,5-bisphosphate 3-kinase catalytic subunit alpha [PIK3CA] (inhibitor, inhibition; pIC50 6.0; human; PMID 28418085)
- phosphatidylinositol-4,5-bisphosphate 3-kinase catalytic subunit beta [PIK3CB] (inhibitor, inhibition; pIC50 6.0; human; PMID 28418085)
- phosphatidylinositol-4,5-bisphosphate 3-kinase catalytic subunit delta [PIK3CD] (inhibitor, inhibition, selective; pIC50 8.5; human; PMID 28418085)
- phosphatidylinositol-4,5-bisphosphate 3-kinase catalytic subunit gamma [PIK3CG] (inhibitor, inhibition; pIC50 7.1; human; PMID 28418085)

Ligand: puquitinib